MNXR201578: reaction in the MetaNetX namespace

Reaction: 3,3',5-triiodo-L-thyronine [side 1] + an aromatic L-alpha-amino acid [side 2] = 3,3',5-triiodo-L-thyronine [side 2] + an aromatic L-alpha-amino acid [side 1]
Mass and charge balanced. Transport between compartments.
Compounds:
- 3,3',5-triiodo-L-thyronine (MNXM1013; chebi:533015), C15H12I3NO4, charge 0, SMILES [NH3+][C@@H](CC1=CC(I)=C(OC2=CC=C(O)C(I)=C2)C(I)=C1)C(=O)[O-]
- an aromatic L-alpha-amino acid (MNXM152258; chebi:84824), C2H4NO2*, charge 0, SMILES [*][C@H]([NH3+])C(=O)[O-]

The same reaction in each source database:
- Rhea 71423: an aromatic L-alpha-amino acid(in) + 3,3',5-triiodo-L-thyronine(out) = an aromatic L-alpha-amino acid(out) + 3,3',5-triiodo-L-thyronine(in)
